Minimum turnover of selected metabolites from the central carbon metabolism and from the VG biosynthetic pathway (including cofactors)
Improved vanillin production in baker's yeast through in silico design. Ana Rita Brochado, et al. Microb Cell Fact. 2010;9:84-84. PMC2992047, F6

Minimum turnover of selected metabolites from the central carbon metabolism and from the VG biosynthetic pathway (including cofactors). Metabolites from the central carbon metabolism: glucose-6-phosphate, erythrose-4-phosphate, pyruvate and ethanol; Metabolites from the VG biosynthetic pathway (ATP, NADPH, SAM and UDP-glucose). Metabolites for which minimum turnover was calculated are represented by filled circles, metabolites for which no minimum turnover was calculated are represented by open rings. Reactions are represented as arrows. Qualitative variation of the minimum turnovers relatively to the reference (VG0) is shown by the arrows next to each metabolite; yellow corresponds to VG2 while red corresponds to VG4.
